# AMP nucleosidase (amn, UniProt P0AE12)

Organism: Escherichia coli K-12
EC: 3.2.2.4
Copies in the complex: 6

## Function
Involved in catalytic activity. Involved in regulation of AMP concentrations.

## Reactions catalysed
Adenosine monophosphate + Water => D-Ribose 5-phosphate + Adenine